Lama2 (MGI:MGI:99912)
GO-CAM causal activity model. Organism: Mus musculus.

Annotated activities:
- Lama2 acts causally upstream of or within positive regulation of synaptic transmission, cholinergic [PMID 8568931]
- Lama2 acts causally upstream of or within axon guidance [PMID 19295126]
Other statements:
- Lama2 (located in basement membrane (part of Reichert's membrane)) [PMID 15895400]
- Lama2 (located in basement membrane (part of capillary)) [PMID 15895400]
- Lama2 (located in basement membrane (part of decidua)) [PMID 15895400]
- Lama2 (located in basement membrane (part of head of caudate nucleus)) [PMID 18757743]
- Lama2 (located in basement membrane (part of salivary gland)) [PMID 9524190]
- Lama2 (located in basement membrane (part of skeletal musculature)) [PMID 9396756]
- Lama2 (located in basement membrane) [PMID 9264260]
- Lama2 (located in sarcolemma (part of cell of skeletal muscle; part of quadriceps femoris muscle)) [PMID 11115849]
- Lama2 (located in sarcolemma) [PMID 9524190]